TMLHE (Homo sapiens): relations recorded in Recon X
The pairs below are inferred automatically from reactions and complexes. Any citations are for those, not for the pair itself.

TMLHE catalyses a step that follows the step catalysed by ABCD1 [PMID 627563, 11431483, 11802770, 14598172]; BCAT1 [PMID 627563, 6933702, 9165094, 11431483, 11802770]; FASN [PMID 627563, 4424886, 4441366, 5099217, 8329439, 10585886 and 5 more]; GOT1 [PMID 627563, 2225456, 3346220, 6930651, 7113743, 7460273 and 4 more]; GPT [PMID 627563, 1931970, 9866202, 11431483, 11802770, 11863375 and 1 more]; GPT2 [PMID 627563, 9866202, 11431483, 11802770, 11863375, 16489927]; IDH1 [PMID 319948, 627563, 894284, 3003502, 4436326, 5114531 and 4 more]; IDH2 [PMID 11969, 319948, 627563, 894284, 3003502, 4436326 and 10 more]; KYAT1 [PMID 627563, 8908429, 10559215, 10756023, 11431483, 11802770]; PSAT1 [PMID 627563, 11431483, 11802770, 12633500]; SLC13A3 [PMID 627563, 10099705, 10794676, 11431483, 11802770]; SLC25A11 [PMID 627563, 11431483, 11802770, 14598172]; SLC25A21 [PMID 627563, 11083877, 11431483, 11802770]; SLC7A9 [PMID 627563, 11431483, 11802770, 12739169].
TMLHE catalyses a step that precedes the step catalysed by FASN [PMID 627563, 4424886, 4441366, 5099217, 8329439, 10585886 and 5 more]; SHMT1 [PMID 627563, 11431483, 11802770]; SLC13A2 [PMID 627563, 8946005, 8967342, 11431483, 11802770]; SLC25A10 [PMID 627563, 11431483, 11802770, 14598172]; UROD [PMID 627563, 4424886, 4441366, 5099217, 8329439, 10585886 and 3 more].
TMLHE controls consumption of 2-oxoglutarate(2-) [PMID 627563, 11431483, 11802770, 15754339]; N(6),N(6),N(6)-trimethyl-L-lysine [PMID 627563, 11431483, 11802770].
TMLHE controls production of 3-hydroxy-N(6),N(6),N(6)-trimethyl-L-lysine [PMID 627563, 11431483, 11802770]; succinate(2-) [PMID 627563, 11431483, 11802770, 15754339].